Reaction: malonyl-CoA (MNXM1106093) + an [MbtD non-ribosomal peptide synthase] (MNXM1562982) = a malonyl-[MbtD non-ribosomal peptide synthase] (MNXM1562973) + CoA (MNXM727276)
Mass and charge balanced.
Compounds:
- malonyl-CoA (MNXM1106093; chebi:57384), C24H33N7O19P3S, charge -5, SMILES CC(C)(COP(=O)([O-])OP(=O)([O-])OC[C@H]1O[C@@H](N2C=NC3=C2N=CN=C3N)[C@H](O)[C@@H]1OP(=O)([O-])[O-])[C@@H](O)C(=O)NCCC(=O)NCCSC(=O)CC(=O)[O-]
- an [MbtD non-ribosomal peptide synthase] (MNXM1562982; metacycM:MbtD), C14H25N3O8PS*2, charge -1, SMILES [*]N[C@@H](COP(=O)([O-])OCC(C)(C)[C@@H](O)C(=O)NCCC(=O)NCCS)C([*])=O
- a malonyl-[MbtD non-ribosomal peptide synthase] (MNXM1562973; metacycM:Malonyl-NRPS), C17H26N3O11PS*2, charge -2, SMILES [*]N[C@@H](COP(=O)([O-])OCC(C)(C)[C@@H](O)C(=O)NCCC(=O)NCCSC(=O)CC(=O)[O-])C([*])=O
- CoA (MNXM727276; chebi:57287), C21H32N7O16P3S, charge -4, SMILES CC(C)(COP(=O)([O-])OP(=O)([O-])OC[C@H]1O[C@@H](N2C=NC3=C2N=CN=C3N)[C@H](O)[C@@H]1OP(=O)([O-])[O-])[C@@H](O)C(=O)NCCC(=O)NCCS

The same reaction in each source database:
- MetaCyc: an [MbtD non-ribosomal peptide synthase] + malonyl-CoA => coenzyme A + a malonyl-[MbtD non-ribosomal peptide synthase]

Names: [acyl-carrier-protein] S-malonyltransferase
EC numbers: 2.3.1.39 ([acyl-carrier-protein] S-malonyltransferase)
Source identifiers: MetaCyc RXN185E-16
MetaNetX MNXR200599
